Plexin-D1 Signaling
Source: NCI Pathway Interaction Database, through Pathway Commons. Organism: Homo sapiens.
The pairs below are inferred automatically from reactions and complexes. Any citations are for those, not for the pair itself.

Binary relations derived from the pathway's reactions:
Ca ++ affects RRAS [PMID 9228027, 10777492, 10835426, 10918068, 12782630, 14988412 and 3 more].
GTP affects ITGA1, ITGA10, ITGA11, ITGA2, ITGA3, ITGA5, ITGA6, ITGA7, ITGA8, ITGA9, ITGAV, ITGB1 [PMID 16461286]; ITGA4 [PMID 7511642, 7687523, 8912000, 9233649, 9655832, 10508262 and 1 more].
ARF6 changes the state of ITGA1, ITGA10, ITGA11, ITGA2, ITGA3, ITGA4, ITGA5, ITGA6, ITGA7, ITGA8, ITGA9, ITGAV, ITGB1 [PMID 16461286].
IQSEC1 changes the state of ARF6 [PMID 9417041, 10480924, 10779358, 11226253, 11532961, 12447393 and 14 more].
ITGB3 changes the state of ARF6 [PMID 10779358, 11226253, 11532961, 12894582, 15793570, 16461286 and 5 more].
PIP5K1B changes the state of ARF6 [PMID 8632828, 9417041, 10556088, 11342560, 11481345, 12925709 and 5 more]; CDC42 [PMID 1429634, 1439791, 1956381, 8632828, 8798610, 8969170 and 71 more]; DVL1, DVL3, FZD5, IQSEC1, ITGAV, ITGB3, LRP6, TLN1, VCL, WNT3A [PMID 8632828, 10556088, 12925709, 18772438, 19561074, 20559679 and 1 more]; DVL2 [PMID 8632828, 9211928, 9367159, 9660759, 10556088, 11604140 and 24 more]; HRAS [PMID 1549362, 2116237, 2121370, 2833817, 7637787, 7935405 and 33 more]; INS [PMID 8632828, 10556088, 12925709, 14585928, 18772438, 19561074 and 2 more]; PLD2 [PMID 7513150, 8530346, 8632828, 9694811, 10556088, 12925709 and 5 more]; PSD [PMID 8632828, 10556088, 12925709, 18490450, 18772438, 19561074 and 2 more]; RRAS [PMID 8530488, 8632828, 9235929, 10556088, 10777492, 11812785 and 6 more]; SDC1, SDC2, SDCBP [PMID 8632828, 10556088, 12925709, 16139226, 18772438, 19561074 and 2 more]; WASL [PMID 8625410, 8632828, 8643625, 9211928, 9883880, 10219243 and 25 more].
Each of PLXND1, SEMA3E changes the state of PIP5K1B [PMID 21795701]; RRAS [PMID 9228027, 10777492, 10835426, 10918068, 12782630, 14988412 and 3 more].
RND2 changes the state of RRAS [PMID 9228027, 10777492, 10835426, 10918068, 12782630, 14988412 and 3 more].
ARF6 controls transport of ITGA1, ITGA10, ITGA11, ITGA2, ITGA3, ITGA4, ITGA5, ITGA6, ITGA7, ITGA8, ITGA9, ITGAV, ITGB1 [PMID 16461286].
Each of PLXND1, SEMA4A controls expression of VEGFA [PMID 22442441].
PIP5K1B catalyses a step that precedes the step catalysed by HRAS [PMID 1652056, 7982920, 8052307, 8632828, 9029085, 9307042 and 30 more].
Found in complexes with one another: ITGA1, ITGB1 [PMID 8387021, 12297042, 14681455, 15592458, 19693543].
Found in complexes with one another: ITGA10, ITGB1 [PMID 9685391, 12297042, 14681455, 19693543].
Found in complexes with one another: ITGA11, ITGB1 [PMID 10464311, 12297042, 14681455, 19693543].
Found in complexes with one another: ITGA2, ITGB1 [PMID 3546305, 8387021, 9281592, 10397731, 12297042, 14681455 and 1 more].
Found in complexes with one another: ITGA3, ITGB1 [PMID 3546305, 9360995, 10811835, 11358957, 12297042, 14681455 and 2 more].
Found in complexes with one another: ITGA4, ITGB1 [PMID 3546305, 8757325, 10229664, 10623819, 11980922, 12070135 and 5 more].
Found in complexes with one another: ITGA5, ITGB1 [PMID 3546305, 9914169, 10684262, 12297042, 12682293, 12902636 and 3 more].
Found in complexes with one another: ITGA6, ITGB1 [PMID 2649503, 11884516, 12297042, 12826661, 14681455, 19693543].
Found in complexes with one another: ITGA7, ITGB1 [PMID 10459022, 11884516, 12297042, 12941630, 14681455, 19693543].
Found in complexes with one another: ITGA8, ITGB1 [PMID 7559467, 12297042, 14681455, 19693543].
Found in complexes with one another: ITGA9, ITGB1 [PMID 8798654, 9565552, 10209034, 10944520, 11882657, 12297042 and 5 more].
Found in complexes with one another: ITGAV, ITGB1 [PMID 2138612, 7532190, 12297042, 14681455, 19693543].
Found in complexes with one another: NRP1, PLXND1, SEMA3C [PMID 15239958].
Found in complexes with one another: PLXND1, RND2, SEMA3E.
Found in complexes with one another: PLXND1, SEMA4A [PMID 17318185].
Found in complexes with one another: NRP1, SEMA3E.

Genes (42): ARF6, CDC42, DVL1, DVL2, DVL3, FZD5, HRAS, INS, IQSEC1, ITGA1, ITGA10, ITGA11, ITGA2, ITGA3, ITGA4, ITGA5, ITGA6, ITGA7, ITGA8, ITGA9, ITGAV, ITGB1, ITGB3, LRP6, NRP1, PIP5K1B, PLD2, PLXND1, PSD, RND2, RRAS, SDC1, SDC2, SDCBP, SEMA3C, SEMA3E, SEMA4A, TLN1, VCL, VEGFA, WASL, WNT3A
Small molecules (2): Ca ++; GTP